MNXR145833: 6-oxo-cyclohex-1-ene-carbonyl-CoA hydrolase

Reaction: 3-Hydroxypimelyl-CoA = 6-oxocyclohex-1-ene-1-carboxyl-CoA + 2 H2O
Not balanced or not checked.
EC numbers: 3.7.1.21 (6-oxocyclohex-1-ene-1-carbonyl-CoA hydratase)

The same reaction in each source database:
- BiGG OCHCCH (6-oxo-cyclohex-1-ene-carbonyl-CoA hydrolase): 3-Hydroxypimelyl-CoA = 4 H+ + 2 H2O H2O + 6-oxocyclohex-1-ene-1-carboxyl-CoA
